Reaction: 1,1,1-trichloro-2,2-bis(4-chlorophenyl)ethane chloride-lyase
KEGG reaction R04522

## Equation
DDT <=> 1,1-Dichloro-2,2-bis(4-chlorophenyl)ethylene + Hydrochloric acid

## Compounds
  Hydrochloric acid (C01327, HCl)
  1,1-Dichloro-2,2-bis(4-chlorophenyl)ethylene (C04596, C14H8Cl4)
  DDT (C04623, C14H9Cl5)

## Substrate-product pairs
  1,1-Dichloro-2,2-bis(4-chlorophenyl)ethylene / DDT (RC01173)

## Pathways
  Dioxin degradation (map00621)
  Microbial metabolism in diverse environments (map01120)

## Enzymes
  DDT-dehydrochlorinase (EC 4.5.1.1)

## Orthologs
  DDT-dehydrochlorinase (dhl1, K22678)

## Cross-references
  RHEA: 19220
